Data on one enzyme class from the literature (BRENDA) (part 4 of 4)
Reaction: (S)-lactate + 2 ferricytochrome c = pyruvate + 2 ferrocytochrome c + 2 H+

Enzyme: EC 1.1.2.3: L-lactate dehydrogenase (cytochrome).
Protein in Saccharomyces cerevisiae IZR-106: IZR-106 [Smutok 2006]
Protein in Saccharomyces cerevisiae IZR-42: IZR-42 [Smutok 2006]

References:
[Smutok 2006] Smutok, O.V.; Os'mak, G.S.; Gaida, G.Z.; Gonchar, M.V. Screening of yeasts producing stable L-lactate cytochrome c oxidoreductase and study of the regulation of enzyme synthesis (2006), Microbiology, 75, 20-24.